MNXR99218: Fatty-acyl-CoA elongation (n-C18:3CoA)

Reaction: (8Z,11Z,14Z)-eicosatrienoyl-CoA + CO2 + 4 NADP(+) + CoA + 3 H2O = (6Z,9Z,12Z)-octadecatrienoyl-CoA + malonyl-CoA + 5 H(+) + O2 + 4 NADPH
Mass and charge balanced.
Compounds:
- (8Z,11Z,14Z)-eicosatrienoyl-CoA (MNXM1104037; chebi:74264), C41H64N7O17P3S, charge -4, SMILES CCCCC/C=C\C/C=C\C/C=C\CCCCCCC(=O)SCCNC(=O)CCNC(=O)[C@H](O)C(C)(C)COP(=O)([O-])OP(=O)([O-])OC[C@H]1O[C@@H](N2C=NC3=C2N=CN=C3N)[C@H](O)[C@@H]1OP(=O)([O-])[O-]
- CO2 (MNXM13; chebi:16526), CO2, charge 0, SMILES O=C=O
- NADP(+) (MNXM5; chebi:58349), C21H25N7O17P3, charge -3, SMILES NC(=O)C1=CC=C[N+]([C@@H]2O[C@H](COP(=O)([O-])OP(=O)([O-])OC[C@H]3O[C@@H](N4C=NC5=C4N=CN=C5N)[C@H](OP(=O)([O-])[O-])[C@@H]3O)[C@@H](O)[C@H]2O)=C1
- CoA (MNXM727276; chebi:57287), C21H32N7O16P3S, charge -4, SMILES CC(C)(COP(=O)([O-])OP(=O)([O-])OC[C@H]1O[C@@H](N2C=NC3=C2N=CN=C3N)[C@H](O)[C@@H]1OP(=O)([O-])[O-])[C@@H](O)C(=O)NCCC(=O)NCCS
- H2O (WATER; mnx:WATER), H2O, charge 0, SMILES [H]O[H]
- (6Z,9Z,12Z)-octadecatrienoyl-CoA (MNXM1104071; chebi:57363), C39H60N7O17P3S, charge -4, SMILES CCCCC/C=C\C/C=C\C/C=C\CCCCC(=O)SCCNC(=O)CCNC(=O)[C@H](O)C(C)(C)COP(=O)([O-])OP(=O)([O-])OC[C@H]1O[C@@H](N2C=NC3=C2N=CN=C3N)[C@H](O)[C@@H]1OP(=O)([O-])[O-]
- malonyl-CoA (MNXM1106093; chebi:57384), C24H33N7O19P3S, charge -5, SMILES CC(C)(COP(=O)([O-])OP(=O)([O-])OC[C@H]1O[C@@H](N2C=NC3=C2N=CN=C3N)[C@H](O)[C@@H]1OP(=O)([O-])[O-])[C@@H](O)C(=O)NCCC(=O)NCCSC(=O)CC(=O)[O-]
- H(+) (MNXM1; mnx:PROTON), H, charge 1, SMILES [H+]
- O2 (MNXM735438; chebi:15379), O2, charge 0, SMILES O=O
- NADPH (MNXM738702; chebi:57783), C21H26N7O17P3, charge -4, SMILES NC(=O)C1=CN([C@@H]2O[C@H](COP(=O)([O-])OP(=O)([O-])OC[C@H]3O[C@@H](N4C=NC5=C4N=CN=C5N)[C@H](OP(=O)([O-])[O-])[C@@H]3O)[C@@H](O)[C@H]2O)C=CC1

The same reaction in each source database:
- BiGG FAEL183 (Fatty-acyl-CoA elongation (n-C18:3CoA)): CO2 CO2 + Coenzyme A + 3 H2O H2O + 4 Nicotinamide adenine dinucleotide phosphate + Dihomo-gamma-linolenyl coenzyme A = 5 H+ + Malonyl CoA C24H33N7O19P3S + 4 Nicotinamide adenine dinucleotide phosphate - reduced + O2 O2 + Gamma-linolenoyl-CoA
- VMH FAEL183: O2 + 5 h + 4 Nicotinamide adenine dinucleotide phosphate - reduced + gamma-linolenoyl-CoA(4-) + Malonyl-CoA => 3 Water + 4 Nicotinamide adenine dinucleotide phosphate + Carbon dioxide + Coenzyme A + dihomo-gamma-linolenyl coenzyme A
